Organism: Saccharomyces cerevisiae S288C
Source: YHTP2008, clusters from affinity purification and mass spectrometry

Subunits:
1. CUL3
2. YIL001W

Complex: High-throughput cluster 223